Pathway: Carbohydrate degradation
Organism: Methanocaldococcus jannaschii (strain ATCC 43067 / DSM 2661 / JAL-1 / JCM 10045 / NBRC 100440) (Methanococcus jannaschii)

Class: Carbohydrate degradation

Member: Ribulose-phosphate 3-epimerase, gene rpe (MJ0680), UniProt Q58093, EC 5.1.3.1
  D-ribulose 5-phosphate = D-xylulose 5-phosphate [RHEA:13677]
  Cofactors: a divalent metal cation
  Function: Catalyzes the reversible epimerization of D-ribulose 5-phosphate to D-xylulose 5-phosphate.
  Evidence for the pathway: by sequence model
